MNXR201176: reaction in the MetaNetX namespace

Reaction: diphosphate + 2-methoxybenzaldehyde + NADP(+) + AMP = H(+) + ATP + 2-methoxybenzoate + NADPH
Mass and charge balanced.

The same reaction in each source database:
- Rhea 68888: 2-methoxybenzoate + NADPH + ATP + H(+) = 2-methoxybenzaldehyde + AMP + diphosphate + NADP(+)
